Enolase (gene ENOA, UniProt Q96X30, HMDBP13222); also called 2-phospho-D-glycerate hydro-lyase, 2-phosphoglycerate dehydratase

Organism: Aspergillus fumigatus Af293
EC: 4.2.1.11
Domains: Enolase_C (PF00113), Enolase_N (PF03952)

Pathways
Biosynthesis of amino acids (map01230); Biosynthesis of secondary metabolites (map01110); Carbon metabolism (map01200); glycolysis; Glycolysis / Gluconeogenesis (map00010); Methane metabolism (map00680); RNA degradation (map03018)

Gene Ontology
Biological process: regulation of vacuole fusion, non-autophagic; glycolysis
Cellular component: phosphopyruvate hydratase complex
Molecular function: phosphopyruvate hydratase activity; IgE binding; magnesium ion binding

References
PMID 16372009